Causal activity model. Organism: Danio rerio.

1. activity of spring1 [mutant phenotype: PMID 32694732]
   is causally upstream of or within intestinal lipid absorption [mutant phenotype: PMID 32694732]
2. activity of mbtps1 [mutant phenotype: PMID 32694732]
   is causally upstream of or within intestinal lipid absorption [mutant phenotype: PMID 32694732]

Gene products: mbtps1, spring1

Model: Intestinal lipid absorption enabled by spring1 and mbtps1 Drer